A compound

Properties
* Formula: C12H17N4OS
* Exact mass: 265.1123
* Mol weight: 265.36

Reactions
* this compound + Oxygen <=> Hydrogen peroxide + Thiamine aldehyde (R00033, EC 1.1.3.23)
* ATP + this compound <=> AMP + Thiamin diphosphate (R00619, EC 2.7.6.2)
* this compound + 2 Oxygen + H2O <=> Thiamine acetic acid + 2 Hydrogen peroxide (R02132, EC 1.1.3.23)
* this compound + H2O <=> 4-Amino-5-hydroxymethyl-2-methylpyrimidine + 5-(2-Hydroxyethyl)-4-methylthiazole + H+ (R02133, EC 3.5.99.2)
* ATP + this compound <=> ADP + Thiamin monophosphate (R02134, EC 2.7.1.89)
* Thiamin monophosphate + H2O <=> this compound + Orthophosphate (R02135, EC 3.1.3.1, 3.1.3.100)
* this compound + Pyridine <=> Heteropyrithiamine + 5-(2-Hydroxyethyl)-4-methylthiazole (R02863, EC 2.5.1.2)
* this compound <=> N-Formyl-4-amino-5-aminomethyl-2-methylpyrimidine (R11314)

Pathways
* Thiamine metabolism (map00730)
* Metabolic pathways (map01100)
* Biosynthesis of cofactors (map01240)
* ABC transporters (map02010)
* Sulfur relay system (map04122)
* Vitamin digestion and absorption (map04977)

Modules
* Thiamine biosynthesis, plants, AIR (+ NAD+) => TMP/thiamine/TPP (M00897)
* Thiamine biosynthesis, pyridoxal-5P => TMP/thiamine/TPP (M00898)

Classification
* Compounds with biological roles > Vitamins and cofactors > Vitamins > Water-soluble vitamins

This compound is Thiamine.
KEGG compound C00378
Also called: Thiamin; Vitamin B1; Aneurin; Antiberiberi factor

Cross-references
* PubChem: 3668
* KNApSAcK: C00000775
* PDB-CCD: VIB[PDBj]
* NIKKAJI: J203.781E
